Pathway: 1-deoxy-D-xylulose 5-phosphate biosynthesis
Organism: Shewanella sediminis (strain HAW-EB3)

Class: Metabolic intermediate biosynthesis

Sub-pathway: 1-deoxy-D-xylulose 5-phosphate from D-glyceraldehyde 3-phosphate and pyruvate
Step 1 of 1: 1-deoxy-D-xylulose-5-phosphate synthase, gene dxs (Ssed_3329), UniProt A8FYL0, EC 2.2.1.7
  D-glyceraldehyde 3-phosphate + pyruvate + H(+) = 1-deoxy-D-xylulose 5-phosphate + CO2 [RHEA:12605]
  Cofactors: Mg(2+), thiamine diphosphate
  Evidence for the pathway: by sequence model
